# O1a-O2a:*-C1y:C1y-C1y (part 2 of 3)
KEGG reaction class RC00049 (atom-type changes at the reaction centre, the different atoms and the matched atoms)

[Substrate-product pairs]
- Cycloastragenol / Cycloastragenol-3-O-beta-D-xyloside

[Reactions]
- alpha,alpha-Trehalose + H2O <=> 2 D-Glucose (R00010)
- Chitobiose + H2O <=> 2 N-Acetyl-D-glucosamine (R00022)
- Cellobiose + H2O <=> 2 beta-D-Glucose (R00026)
- Maltose + H2O <=> 2 D-Glucose (R00028)
- Cellobiose + H2O <=> 2 D-Glucose (R00306)
- UDP-alpha-D-galactose + D-Glucose <=> UDP + Lactose (R00503)
- UDP-glucose + D-Glucose 6-phosphate <=> UDP + alpha,alpha'-Trehalose 6-phosphate (R00836)
- H2O + alpha,alpha'-Trehalose 6-phosphate <=> D-Glucose + D-Glucose 6-phosphate (R00837)
- H2O + Maltose 6'-phosphate <=> D-Glucose + D-Glucose 6-phosphate (R00838)
- 6-Phospho-beta-D-glucosyl-(1,4)-D-glucose + H2O <=> D-Glucose + D-Glucose 6-phosphate (R00839)
- Cellobiose + Orthophosphate <=> D-Glucose 1-phosphate + D-Glucose (R00952)
- Laminaribiose + Orthophosphate <=> D-Glucose + D-Glucose 1-phosphate (R00953)
- Lactose + H2O <=> D-Glucose + beta-D-Galactose (R01100)
- UDP-alpha-D-galactose + myo-Inositol <=> UDP + alpha-D-Galactosyl-(1->3)-1D-myo-inositol (R01192)
- alpha-D-Galactosyl-(1->3)-1D-myo-inositol + H2O <=> myo-Inositol + D-Galactose (R01194)
- UDP-alpha-D-galactose + N-Acetyl-D-glucosamine <=> UDP + N-Acetyllactosamine (R01205)
- Cellotriose + H2O <=> Cellobiose + D-Glucose (R01444)
- Cholesteryl-beta-D-glucoside + H2O <=> Cholesterol + D-Glucose (R01460)
- Maltose + Orthophosphate <=> D-Glucose + beta-D-Glucose 1-phosphate (R01555)
- Lactose + H2O <=> alpha-D-Glucose + D-Galactose (R01678)
- D-Glucosamine + D-Glucosaminide <=> D-Glucosaminide + H2O (R01966)
- Pectate + H2O <=> D-Galacturonate + Pectate (R01982)
- Starch + H2O <=> Amylose + alpha-D-Glucose (R02109)
- UDP-glucose + Sterol <=> UDP + Sterol 3-beta-D-glucoside (R02113)
- GDP-glucose + D-Glucose 6-phosphate <=> GDP + alpha,alpha'-Trehalose 6-phosphate (R02168)
- UDP-glucose + (-)-Menthol <=> UDP + (-)-Menthyl O-beta-D-glucoside (R02179)
- Pectate + H2O <=> Digalacturonate + Pectate (R02360)
- Pectate <=> 4-(4-Deoxy-alpha-D-gluc-4-enuronosyl)-D-galacturonate + Pectate (R02361)
- alpha-D-Galactosyl-(1->3)-1D-myo-inositol + Sucrose <=> myo-Inositol + Raffinose (R02411)
- Androsterone + UDP-glucuronate <=> Androsterone glucuronide + UDP (R02478)
- Testosterone + UDP-glucuronate <=> Testosterone glucuronide + UDP (R02502)
- UDP-N-acetyl-alpha-D-glucosamine + 1-Phosphatidyl-D-myo-inositol <=> UDP + N-Acetyl-D-glucosaminylphosphatidylinositol (R02654)
- alpha,alpha-Trehalose + Orthophosphate <=> D-Glucose + beta-D-Glucose 1-phosphate (R02727)
- UDP-glucose + alpha-D-Glucose 6-phosphate <=> UDP + alpha,alpha'-Trehalose 6-phosphate (R02737)
- UDP-N-acetyl-alpha-D-glucosamine + beta-D-Galactosyl-(1->4)-N-acetyl-beta-D-glucosaminyl-R <=> UDP + N-Acetyl-beta-D-glucosaminyl-1,3-beta-D-galactosyl-1,4-N-acetyl-D-glucosaminyl-R (R02789)
- UDP-alpha-D-galactose + beta-D-Galactosyl-(1->4)-N-acetyl-beta-D-glucosaminyl-R <=> UDP + alpha-D-Galactosyl-1,3-beta-D-galactosyl-1,4-N-acetyl-D-glucosaminyl-R (R02791)
- Lactose 6'-phosphate + H2O <=> beta-D-Glucose + D-Galactose 6-phosphate (R03256)
- UDP-D-xylose + Flavonol 3-O-D-glycoside <=> UDP + Flavonol 3-O-D-xylosylglycoside (R03268)
- Glucosylceramide + UDP-alpha-D-galactose <=> Lactosylceramide + UDP (R03354)
- Lactosylceramide + H2O <=> Glucosylceramide + D-Galactose (R03355)
- alpha-D-Galactosyl-(1->3)-1D-myo-inositol + Raffinose <=> myo-Inositol + Stachyose (R03418)
- UDP-alpha-D-galactose + Lactosylceramide <=> UDP + alpha-D-Galactosyl-(1->4)-beta-D-galactosyl-(1->4)-beta-D-glucosyl-(1<->1)-ceramide (R03486)
- UDP-N-acetyl-D-galactosamine + Lactosylceramide <=> UDP + GA2 (R03490)
- GA2 + H2O <=> Lactosylceramide + N-Acetyl-D-galactosamine (R03492)
- UDP-N-acetyl-alpha-D-glucosamine + N-Acetyl-alpha-D-galactosaminyl-polypeptide <=> UDP + N-Acetyl-beta-D-glucosaminyl-(1->3)-N-acetyl-D-galactosaminyl-R (R03513)
- GDP-L-fucose + beta-D-Galactosyl-(1->4)-N-acetyl-beta-D-glucosaminyl-R <=> GDP + beta-D-Galactosyl-(1->4)-[alpha-L-fucosyl-(1->3)]-N-acetyl-D-glucosaminyl-R (R03519)
- UDP-glucose + Vitexin <=> Vitexin 2''-O-beta-D-glucoside + UDP (R03565)
- alpha-D-Galactosyl-(1->4)-beta-D-galactosyl-(1->4)-beta-D-glucosyl-(1<->1)-ceramide + H2O <=> D-Galactose + Lactosylceramide (R03618)
- UDP-glucose + Gibberellin A3 <=> UDP + Gibberellin 2-O-beta-D-glucoside (R03680)
- UDP-glucose + Isovitexin <=> Isovitexin 2''-O-beta-D-glucoside + UDP (R03686)
- Raucaffricine + H2O <=> Vomilenine + D-Glucose (R03703)
- Cellotetraose + H2O <=> Cellotriose + D-Glucose (R03801)
- Cellopentaose + H2O <=> Cellotetraose + D-Glucose (R03802)
- 3-alpha(S)-Strictosidine + H2O <=> Strictosidine aglycone + D-Glucose (R03820)
- GDP-mannose + Glucomannan <=> GDP + Glucomannan longer by one mannose unit (R03829)
- Glycyrrhizinate + H2O <=> 1,2-beta-D-Glucuronosyl-D-glucuronate + Glycyrrhetinate (R03906)
- Galactosylceramide + UDP-alpha-D-galactose <=> Digalactosylceramide + UDP (R04016)
- Digalactosylceramide + H2O <=> Galactosylceramide + D-Galactose (R04019)
- GDP-L-fucose + beta-D-Galactosyl-R <=> GDP + alpha-L-Fucosyl-1,2-beta-D-galactoside (R04081)
- GDP-mannose + Queuosine in tRNA(Asp) <=> GDP + O-4''-alpha-D-Mannosylqueuosine in tRNA(Asp) (R04082)
- UDP-N-acetyl-D-galactosamine + Globoside <=> UDP + N-Acetyl-D-galactosaminyl-N-acetyl-D-galactosaminyl-1,3-D-galactosyl-1,4-D-galactosyl-1,4-D-glucosylceramide (R04182)
- Globoside + N-Acetyl-D-galactosamine <=> N-Acetyl-D-galactosaminyl-N-acetyl-D-galactosaminyl-1,3-D-galactosyl-1,4-D-galactosyl-1,4-D-glucosylceramide + H2O (R04183)
- alpha-D-Galactosyl-(1->4)-beta-D-galactosyl-(1->4)-beta-D-glucosyl-(1<->1)-ceramide + N-Acetyl-D-galactosamine <=> Globoside + H2O (R04184)
- dTDP-L-dihydrostreptose + Streptidine 6-phosphate <=> dTDP + O-(1->4)-alpha-L-Dihydrostreptosyl-streptidine 6-phosphate (R04222)
- Methyl-2-alpha-L-fucopyranosyl-beta-D-galactoside + H2O <=> L-Fucose + Methyl beta-D-galactoside (R04270)
- Pectate + H2O <=> Pectate + D-Galacturonate (R04320)
- GDP-mannose + N,N'-Diacetylchitobiosyldiphosphodolichol <=> GDP + alpha-D-Mannosylchitobiosyldiphosphodolichol (R04331)
- UDP-alpha-D-galactose + Indole-3-acetyl-myo-inositol <=> UDP + 5-O-(Indol-3-ylacetyl-myo-inositol) D-galactoside (R04334)
- UDP-L-arabinose + Indole-3-acetyl-myo-inositol <=> UDP + Indol-3-ylacetyl-myo-inositol L-arabinoside (R04335)
- UDP-D-galacturonate + Pectate <=> UDP + Pectate (R04343)
- Etiocholanolone + UDP-glucuronate <=> Etiocholan-3alpha-ol-17-one 3-glucuronide + UDP (R04352)
- UDP-glucose + Sarsasapogenin <=> UDP + Asparagoside A (R04359)
- UDP-N-acetyl-D-galactosamine + alpha-L-Fucosyl-1,2-beta-D-galactoside <=> UDP + N-Acetyl-alpha-D-galactosaminyl-(1,3)-[alpha-L-fucosyl-(1,2)]-D-galactoside (R04423)
- UDP-alpha-D-galactose + D-Galactosyl-(1->4)-beta-D-glucosyl-R <=> UDP + D-Galactosyl-(1->3)-beta-D-galactosyl-(1->4)-beta-D-glucosyl-R (R04431)
- UDP-N-acetyl-alpha-D-glucosamine + Estradiol-17alpha 3-D-glucuronoside <=> UDP + 17alpha-(N-Acetyl-D-glucosaminyl)-estradiol 3-D-glucuronoside (R04451)
- UDP-N-acetyl-D-mannosaminouronate + N-Acetyl-D-glucosaminyldiphosphoundecaprenol <=> N-Acetyl-beta-D-mannosaminuronosyl-(1->4)-N-acetyl-alpha-D-glucosaminyl-diphospho-ditrans,octacis-undecaprenol + UDP (R04477)
- UDP-glucose + 5-(D-Galactosyloxy)-L-lysine-procollagen <=> UDP + 1,2-D-Glucosyl-5-D-(galactosyloxy)-L-lysine-procollagen (R04491)
- UDP-N-acetyl-alpha-D-glucosamine + Lactosylceramide <=> UDP + N-Acetyl-beta-D-glucosaminyl-(1->3)-beta-D-galactosyl-(1->4)-beta-D-glucosyl-(1<->1)-ceramide (R04493)
- UDP-N-acetyl-alpha-D-glucosamine + N-Acetyl-D-glucosaminyldiphosphodolichol <=> UDP + N,N'-Diacetylchitobiosyldiphosphodolichol (R04494)
- UDP-alpha-D-galactose + N-Acetyl-beta-D-glucosaminyl-glycopeptide <=> UDP + beta-D-Galactosyl-1,4-N-acetyl-beta-D-glucosaminylglycopeptide (R04495)
- GDP-mannose + N,N'-Diacetylchitobiosyldiphosphodolichol <=> GDP + beta-D-Mannosyldiacetylchitobiosyldiphosphodolichol (R04502)
- Protein alpha-D-glucosyl-1,2-beta-D-galactosyl-L-hydroxylysine + H2O <=> D-Glucose + Protein beta-D-galactosyl-L-hydroxylysine (R04503)
- 3-D-Glucuronosyl-N2,6-disulfo-beta-D-glucosamine + H2O <=> N,6-O-Disulfo-D-glucosamine + D-Glucuronate (R04512)
- Undecaprenyl-diphospho-N-acetylmuramoyl-(N-acetylglucosamine)-L-alanyl-D-glutamyl-meso-2,6-diaminopimeloyl-D-alanyl-D-alanine + [GlcNAc-(1->4)-Mur2Ac(oyl-L-Ala-g-D-Glu-A2pm-D-Ala-D-Ala)]n-diphosphoundecaprenol <=> di-trans,poly-cis-Undecaprenyl diphosphate + [GlcNAc-(1->4)-Mur2Ac(oyl-L-Ala-g-D-Glu-A2pm-D-Ala-D-Ala)]n-diphosphoundecaprenol (R04519)
- UDP-apiose + Apigenin 7-O-beta-D-glucoside <=> UDP + Apigenin 7-O-[beta-D-apiosyl-(1->2)-beta-D-glucoside] (R04526)
- UDP-alpha-D-galactose + N-Acetyllactosamine <=> UDP + alpha-D-Galactosyl-1,3-beta-D-galactosyl-1,4-N-acetyl-D-glucosamine (R04531)
- UDP-alpha-D-galactose + alpha-L-Fucosyl-1,2-beta-D-galactoside <=> UDP + alpha-D-Galactosyl-(1,3)-[alpha-L-fucosyl-(1,2)]-D-galactoside (R04548)
- GDP-L-fucose + 1,3-beta-D-Galactosyl-N-acetyl-D-glucosaminyl-R <=> GDP + 1,3-beta-D-Galactosyl-(alpha-1,4-L-fucosyl)-N-acetyl-D-glucosaminyl-R (R04553)
- UDP-glucose + Nuatigenin <=> UDP + Nuatigenin 3beta-D-glucopyranoside (R04577)
- UDP-glucose + DIMBOA <=> UDP + DIMBOA-glucoside (R04579)
- CDP-abequose + alpha-D-Mannosyl-(1->4)-alpha-L-rhamnosyl-(1->3)-alpha-D-galactosyl-diphosphoundecaprenol <=> CDP + alpha-D-Abequosyl-(1->3)-alpha-D-mannosyl-(1->4)-alpha-L-rhamnosyl-(1->3)-alpha-D-galactosyl-diphosphoundecaprenol (R04581)
- UDP-N-acetyl-D-galactosamine + GM3 <=> UDP + N-Acetyl-D-galactosaminyl-(N-acetylneuraminyl)-D-galactosyl-D-glucosylceramide (R04584)
- N-Acetyl-D-galactosaminyl-(N-acetylneuraminyl)-D-galactosyl-D-glucosylceramide + H2O <=> GM3 + N-Acetyl-D-galactosamine (R04586)
- UDP-N-acetyl-D-galactosamine + D-Glucuronyl-N-acetyl-1,3-beta-D-galactosaminylproteoglycan <=> UDP + N-Acetyl-beta-D-galactosaminyl-1,4-beta-D-glucuronyl-N-acetyl-1,3-beta-D-galactosaminylproteoglycan (R04603)
- UDP-glucuronate + 3-beta-D-Galactosyl-4-beta-D-galactosyl-O-beta-D-xylosylprotein <=> UDP + 3-beta-D-Glucuronosyl-3-beta-D-galactosyl-4-beta-D-galactosyl-O-beta-D-xylosylprotein (R04607)
- UDP-alpha-D-galactose + N-Acetyl-beta-D-glucosaminyl-(1->3)-beta-D-galactosyl-(1->4)-beta-D-glucosyl-(1<->1)-ceramide <=> UDP + 1,3-beta-D-Galactosyl-N-acetyl-D-glucosaminyl-1,3-beta-D-galactosyl-1,4-D-glucosylceramide (R04610)
- UDP-N-acetyl-D-galactosamine + GM3 <=> UDP + N-Acetyl-D-galactosaminyl-1,4-beta-N-acetylneuraminyl-2,3-alpha-D-galactosyl-1,4-beta-D-glucosylceramide (R04615)
- UDP-N-acetyl-alpha-D-glucosamine + 1,3-alpha-D-Mannosyl-1,2-alpha-D-mannosyl-1,2-alpha-D-mannosyl-D-mannose <=> UDP + 1,3-alpha-D-Mannosyl-(1,2-N-acetyl-alpha-D-glucosaminyl)-1,2-alpha-D-mannosyl-1,2-alpha-D-mannosyl-D-mannose (R04619)
- UDP-alpha-D-galactose + N-Acetyl-D-galactosaminyl-(N-acetylneuraminyl)-D-galactosyl-D-glucosylceramide <=> UDP + D-Galactosyl-N-acetyl-D-galactosaminyl-(N-acetylneuraminyl)-D-galactosyl-D-glucosylceramide (R04631)
- D-Galactosyl-N-acetyl-D-galactosaminyl-(N-acetylneuraminyl)-D-galactosyl-D-glucosylceramide + H2O <=> N-Acetyl-D-galactosaminyl-(N-acetylneuraminyl)-D-galactosyl-D-glucosylceramide + D-Galactose (R04633)
- UDP-N-acetyl-alpha-D-glucosamine + beta-D-Galactosyl-1,3-(N-acetyl-beta-D-glucosaminyl-1,6)-N-acetyl-D-galactosaminyl-R <=> UDP + N-Acetyl-beta-D-glucosaminyl-1,3-beta-D-galactosyl-1,3-(N-acetyl-beta-D-glucosaminyl-1,6)-N-acetyl-D-galactosaminyl-R (R04636)
- UDP-N-acetyl-alpha-D-glucosamine + N-Acetyl-beta-D-glucosaminyl-1,6-(N-acetyl-beta-D-glucosaminyl-1,2)-alpha-D-mannosyl-R <=> UDP + N-Acetyl-beta-D-glucosaminyl-1,6-(N-acetyl-beta-D-glucosaminyl-1,2)-(N-acetyl-beta-D-glucosaminyl-1,4)-alpha-D-mannosyl-R (R04642)
- 1,3-beta-D-Galactosyl-N-acetyl-D-glucosaminyl-1,3-beta-D-galactosyl-1,4-D-glucosylceramide + GDP-L-fucose <=> Fuc-alpha1->2Gal-beta1->3GlcNAc-beta1->3Gal-beta1->4Glc-beta1-1'Cer + GDP (R04646)
- UDP-N-acetyl-alpha-D-glucosamine + alpha-D-Mannosyl-1,6-(N-acetyl-beta-D-glucosaminyl-1,2-alpha-D-mannosyl-1,3)-beta-D-mannosyl-R <=> UDP + N-Acetyl-beta-D-glucosaminyl-1,2-alpha-D-mannosyl-1,6-(N-acetyl-beta-D-glucosaminyl-1,2-alpha-D-mannosyl-1,3)-beta-D-mannosyl-R (R04653)
- UDP-N-acetyl-alpha-D-glucosamine + beta-D-Galactosyl-(1->4)-N-acetyl-beta-D-glucosaminyl-(1->3)-beta-D-galactosyl-(1->4)-beta-D-glucosyl-(1<->1)-ceramide <=> UDP + N-Acetyl-D-glucosaminyl-1,3-beta-D-galactosyl-1,4-N-acetyl-beta-D-glucosaminyl-1,3-beta-D-galactosyl-1,4-beta-D-glucosylceramide (R04659)
- UDP-N-acetyl-alpha-D-glucosamine + N-Acetyl-beta-D-glucosaminyl-1,2-alpha-D-mannosyl-1,3-(R1)-beta-D-mannosyl-R2 <=> UDP + N-Acetyl-beta-D-glucosaminyl-1,4-(N-acetyl-beta-D-glucosaminyl-1,2)-alpha-D-mannosyl-1,3-beta-D-mannosyl-R (R04662)
- UDP-glucuronate + Estriol <=> UDP + 16-Glucuronide-estriol (R04683)
- 3-Ketolactose + H2O <=> 3-Keto-beta-D-galactose + beta-D-Glucose (R04783)
- GDP-mannose + beta-D-Mannosyldiacetylchitobiosyldiphosphodolichol <=> GDP + alpha-D-Mannosyl-beta-D-mannosyl-diacetylchitobiosyldiphosphodolichol (R05002)
- Undecaprenyl-diphospho-N-acetylmuramoyl-L-alanyl-D-glutamyl-meso-2,6-diaminopimeloyl-D-alanyl-D-alanine + UDP-N-acetyl-alpha-D-glucosamine <=> Undecaprenyl-diphospho-N-acetylmuramoyl-(N-acetylglucosamine)-L-alanyl-D-glutamyl-meso-2,6-diaminopimeloyl-D-alanyl-D-alanine + UDP (R05032)
- Gal-alpha1->3(Fuc-alpha1->2)Gal-beta1->3GlcNAc-beta1->3LacCer + UDP <=> Fuc-alpha1->2Gal-beta1->3GlcNAc-beta1->3Gal-beta1->4Glc-beta1-1'Cer + UDP-alpha-D-galactose (R05107)
- Fuc-alpha1->2Gal-beta1->3GlcNAc-beta1->3Gal-beta1->4Glc-beta1-1'Cer + UDP-N-acetyl-D-galactosamine <=> Type A glycolipid + UDP (R05108)
- UDP-N-acetyl-D-galactosamine + GD3 <=> UDP + GD2 (R05109)
- UDP-alpha-D-galactose + GD2 <=> UDP + GD1b (R05110)
- UDP-alpha-D-galactose + GA2 <=> UDP + GA1 (R05111)
- GA1 + H2O <=> GA2 + D-Galactose (R05112)
- Celloheptaose + H2O <=> Cellohexaose + D-Glucose (R05141)
- Cellohexaose + H2O <=> Cellopentaose + D-Glucose (R05142)
- UDP-glucose + 1,2-Diacyl-3-alpha-D-glucosyl-sn-glycerol <=> UDP + alpha-Kojibiosyldiacylglycerol (R05164)
- Lacto-N-tetraose + H2O <=> Lacto-N-biose + Lactose (R05166)
- Amylose + n D-Glucose <=> n Maltose (R05196)
- Lacto-N-biose + Orthophosphate <=> alpha-D-Galactose 1-phosphate + N-Acetyl-D-glucosamine (R05326)
- Erythronolide B + dTDP-L-mycarose <=> 3-O-alpha-Mycarosylerythronolide B + dTDP (R05530)
- dTDP-D-desosamine + 3-O-alpha-Mycarosylerythronolide B <=> Erythromycin D + dTDP (R05531)
- UDP-N-acetyl-D-mannosamine + N-Acetyl-D-glucosaminyldiphosphoundecaprenol <=> UDP + N-Acetyl-beta-D-mannosaminyl-1,4-N-acetyl-D-glucosaminyldiphosphoundecaprenol (R05566)
- UDP-N-acetyl-D-galactosamine + alpha-D-Galactosyl-(1->4)-beta-D-galactosyl-(1->4)-beta-D-glucosyl-(1<->1)-ceramide <=> UDP + Globoside (R05631)
- MurAc(oyl-L-Ala-D-gamma-Glu-L-Lys-D-Ala-D-Ala)-diphospho-undecaprenol + UDP-N-acetyl-alpha-D-glucosamine <=> Undecaprenyl-diphospho-N-acetylmuramoyl-(N-acetylglucosamine)-L-alanyl-gamma-D-glutamyl-L-lysyl-D-alanyl-D-alanine + UDP (R05662)
- alpha,alpha'-Trehalose 6-phosphate + Orthophosphate <=> D-Glucose 6-phosphate + beta-D-Glucose 1-phosphate (R05767)
- UDP-glucose + Vomilenine <=> UDP + Raucaffricine (R05882)
- UDP-glucose + N-Acetyl-D-glucosaminyldiphosphoundecaprenol <=> UDP + beta-D-Glucosyl-1,4-N-acetyl-D-glucosaminyldiphosphoundecaprenol (R06047)
- Undecaprenyl-diphospho-N-acetylmuramoyl-(N-acetylglucosamine)-L-alanyl-gamma-D-glutamyl-L-lysyl-D-alanyl-D-alanine + [GlcNAc-(1->4)-Mur2Ac(oyl-L-Ala-g-D-Glu-L-Lys-D-Ala-D-Ala)]n-diphosphoundecaprenol <=> di-trans,poly-cis-Undecaprenyl diphosphate + [GlcNAc-(1->4)-Mur2Ac(oyl-L-Ala-g-D-Glu-L-Lys-D-Ala-D-Ala)]n-diphosphoundecaprenol (R06178)
- O-(1->4)-alpha-L-Dihydrostreptosyl-streptidine 6-phosphate + NDP-N-methyl-L-glucosamine <=> Dihydrostreptomycin 6-phosphate + NDP (R06365)
- Tylactone + dTDP-D-mycaminose <=> 5-O-beta-D-Mycaminosyltylactone + dTDP (R06450)
- Demethyllactenocin + dTDP-L-mycarose <=> Demethylmacrocin + dTDP (R06452)
- Oleandolide + dTDP-L-olivose <=> L-Olivosyl-oleandolide + dTDP (R06455)
- L-Oleandrosyl-oleandolide + dTDP-D-desosamine <=> Oleandomycin + dTDP (R06457)
- 10-Deoxymethynolide + dTDP-D-desosamine <=> 10-Deoxymethymycin + dTDP (R06460)
- Narbonolide + dTDP-D-desosamine <=> Narbomycin + dTDP (R06461)
- Avermectin B2a aglycone + dTDP-L-oleandrose <=> Avermectin B2a monosaccharide + dTDP (R06484)
- Avermectin B2a monosaccharide + dTDP-L-oleandrose <=> Avermectin B2a + dTDP (R06485)
- Avermectin A2a aglycone + dTDP-L-oleandrose <=> Avermectin A2a monosaccharide + dTDP (R06486)
- Avermectin A2a monosaccharide + dTDP-L-oleandrose <=> Avermectin A2a + dTDP (R06487)
- Avermectin B1a aglycone + dTDP-L-oleandrose <=> Avermectin B1a monosaccharide + dTDP (R06488)
- Avermectin B1a monosaccharide + dTDP-L-oleandrose <=> Avermectin B1a + dTDP (R06489)
- Avermectin A1a aglycone + dTDP-L-oleandrose <=> Avermectin A1a monosaccharide + dTDP (R06490)
- Avermectin A1a monosaccharide + dTDP-L-oleandrose <=> Avermectin A1a + dTDP (R06491)
- Avermectin B2b aglycone + dTDP-L-oleandrose <=> Avermectin B2b monosaccharide + dTDP (R06492)
- Avermectin B2b monosaccharide + dTDP-L-oleandrose <=> Avermectin B2b + dTDP (R06493)
- Avermectin A2b aglycone + dTDP-L-oleandrose <=> Avermectin A2b monosaccharide + dTDP (R06494)
- Avermectin A2b monosaccharide + dTDP-L-oleandrose <=> Avermectin A2b + dTDP (R06495)
- Avermectin B1b aglycone + dTDP-L-oleandrose <=> Avermectin B1b monosaccharide + dTDP (R06496)
- Avermectin B1b monosaccharide + dTDP-L-oleandrose <=> Avermectin B1b + dTDP (R06497)
- Avermectin A1b aglycone + dTDP-L-oleandrose <=> Avermectin A1b monosaccharide + dTDP (R06498)
- Avermectin A1b monosaccharide + dTDP-L-oleandrose <=> Avermectin A1b + dTDP (R06499)
- Urdamycinone B + dTDP-beta-L-rhodinose <=> 100-1 + dTDP (R06659)
- 100-1 + dTDP-D-olivose <=> Urdamycin B + dTDP (R06660)
- 104-2 + dTDP-beta-L-rhodinose + dTDP-D-olivose <=> 124-1 + 2 dTDP (R06662)
- 100-2 + dTDP-beta-L-rhodinose <=> Urdamycin G + dTDP (R06667)
- Urdamycin G + dTDP-D-olivose <=> Urdamycin A + dTDP (R06668)
- epsilon-Rhodomycinone + dTDP-beta-L-daunosamine <=> Rhodomycin D + dTDP (R06684)
- Premithramycin A1 + dTDP-D-oliose <=> Premithramycin A2' + dTDP (R06717)
- Premithramycin A2' + dTDP-D-mycarose <=> Premithramycin A3' + dTDP (R06718)
- Kaempferol 3-O-glucoside + UDP-glucose <=> Kaempferol 3-O-beta-D-glucosyl-(1->2)-beta-D-glucoside + UDP (R06804)
- Kaempferol 3-O-beta-D-glucosyl-(1->2)-beta-D-glucoside + UDP-glucose <=> Kaempferol 3-sophorotrioside + UDP (R06805)
- Rutin + UDP-D-xylose <=> Quercetin 3-(2G-xylosylrutinoside) + UDP (R06811)
- Isoquercitrin + UDP-glucose <=> Quercetin 3-O-beta-D-glucosyl-(1->2)-beta-D-glucoside + UDP (R06812)
- Quercetin 3-O-beta-D-glucosyl-(1->2)-beta-D-glucoside + UDP-glucose <=> Quercetin 3-sophorotrioside + UDP (R06813)
- Isoquercitrin + UDP-D-xylose <=> Quercetin 3-O-[beta-D-xylosyl-(1->2)-beta-D-glucoside] + UDP (R06814)
- Naringenin 7-O-beta-D-glucoside + UDP-L-rhamnose <=> Naringin + UDP (R06820)
- Vitexin <=> Vitexin 2''-O-beta-L-rhamnoside (R06823)
- Apigenin 7-O-beta-D-glucoside + UDP-L-rhamnose <=> Apigenin 7-O-neohesperidoside + UDP (R06826)
- Luteolin 7-O-glucuronide + UDP-glucuronate <=> Luteolin 7-O-[beta-D-glucuronosyl-(1->2)-beta-D-glucuronide] + UDP (R06827)
- Luteolin 7-O-beta-D-glucoside + UDP-L-rhamnose <=> Scolymoside + UDP (R06829)
- UDP-N-acetyl-alpha-D-glucosamine + 6-(alpha-D-Mannosyl)-beta-D-mannosyl-R <=> UDP + 6-(2-[N-Acetyl-beta-D-glucosaminyl]-alpha-D-mannosyl)-beta-D-mannosyl-R (R07258)
- UDP-N-acetyl-alpha-D-glucosamine + beta-D-Mannosyl-R <=> UDP + 4-(N-Acetyl-beta-D-glucosaminyl)-beta-D-mannosyl-R (R07259)
- 2-alpha-D-Glucosyl-D-glucose + Orthophosphate <=> D-Glucose + beta-D-Glucose 1-phosphate (R07264)
- alpha,alpha-Trehalose + Orthophosphate <=> alpha-D-Glucose + D-Glucose 1-phosphate (R07265)
- beta-D-Glucuronosyl-(1->4)-N-acetyl-alpha-D-glucosaminylproteoglycan + UDP-N-acetyl-alpha-D-glucosamine <=> UDP + N-Acetyl-alpha-D-glucosaminyl-(1->4)-beta-D-glucuronosyl-(1->4)-N-acetyl-alpha-D-glucosaminylproteoglycan (R07334)
- UDP-glucuronate + N-Acetyl-alpha-D-glucosaminyl-(1->4)-beta-D-glucuronosylproteoglycan <=> UDP + beta-D-Glucuronosyl-(1->4)-N-acetyl-alpha-D-glucosaminyl-(1->4)-beta-D-glucuronosylproteoglycan (R07335)
- UDP-glucuronate + N-Acetyl-beta-D-galactosaminyl-(1->4)-beta-D-glucuronosylproteoglycan <=> UDP + beta-D-Glucuronosyl-(1->3)-N-acetyl-beta-D-galactosaminyl-(1->4)-beta-D-glucuronosylproteoglycan (R07336)
- UDP-L-rhamnose + Flavanone 7-O-beta-D-glucoside <=> UDP + Flavanone 7-O-[alpha-L-rhamnosyl-(1->2)-beta-D-glucoside] (R07337)
- UDP-glucose + Flavonol 3-O-beta-D-glucoside <=> UDP + Flavonol 3-O-beta-D-glucosyl-(1->2)-beta-D-glucoside (R07339)
- UDP-glucose + Flavonol 3-O-beta-D-glucosyl-(1->2)-beta-D-glucoside <=> UDP + Flavonol 3-O-beta-D-glucosyl-(1->2)-beta-D-glucosyl-(1->2)-beta-D-glucoside (R07340)
- UDP-N-acetyl-alpha-D-glucosamine + 3-beta-D-Glucuronosyl-3-beta-D-galactosyl-4-beta-D-galactosyl-O-beta-D-xylosylprotein <=> UDP + alpha-N-Acetyl-D-glucosaminyl-(1->4)-beta-D-glucuronosyl-(1->3)-beta-D-galactosyl-(1->3)-beta-D-galactosyl-(1->4)-beta-D-xylosylproteoglycan (R07397)
- Digalacturonate + H2O <=> 2 D-Galacturonate (R07413)
- UDP-glucose + DIBOA <=> UDP + DIBOA-glucoside (R07426)
- beta-Cryptoxanthin <=> Thermocryptoxanthin (R07578)
- Zeaxanthin <=> Thermozeaxanthin (R07580)
- Thermozeaxanthin <=> Thermobiszeaxanthin (R07581)
- Pelargonidin 3-O-glucoside + UDP-glucose <=> Pelargonidin 3-O-sophoroside + UDP (R07877)
- Cyanidin 3-O-glucoside + UDP-glucose <=> Cyanidin 3-O-sophoroside + UDP (R07878)
- Delphinidin 3-O-glucoside + UDP-glucose <=> Delphinidin 3-O-sophoroside + UDP (R07879)
- Cyanidin 3-O-(6-O-malonyl-beta-D-glucoside) + UDP-glucuronate <=> Cyanidin-3-O-(6''-O-malonyl-2''-O-glucuronyl)glucoside + UDP (R07932)
- Hesperetin 7-O-glucoside + UDP-L-rhamnose <=> Neohesperidin + UDP (R08022)
- Kaempferol-3-O-galactoside + UDP-glucose <=> Kaempferol 3-O-beta-D-glucosylgalactoside + UDP (R08128)
- UDP-glucuronate + Codeine <=> UDP + Codeine-6-glucuronide (R08261)
- Morphine + UDP-glucuronate <=> Morphine-6-glucuronide + UDP (R08263)
- 2 Raffinose <=> Isolychnose + Sucrose (R08616)
- Pectate <=> Oligosaccharide with 4-deoxy-alpha-D-gluc-4-enuronosyl group + Pectate (R08694)
- Chitosan(n+1) + H2O <=> Chitosan(n) + D-Glucosamine (R08715)
- cyclo-Dopa 5-O-glucoside + UDP-glucuronate <=> cyclo-Dopa-glucuronylglucoside + UDP (R08817)
- Betanin + UDP-glucuronate <=> Amaranthin + UDP (R08824)
- alpha-D-Galactosyl-diphosphoundecaprenol + dTDP-L-rhamnose <=> alpha-L-Rhamnosyl-(1->3)-alpha-D-galactosyl-diphosphoundecaprenol + dTDP (R08857)
- alpha-L-Rhamnosyl-(1->3)-alpha-D-galactosyl-diphosphoundecaprenol + GDP-mannose <=> alpha-D-Mannosyl-(1->4)-alpha-L-rhamnosyl-(1->3)-alpha-D-galactosyl-diphosphoundecaprenol + GDP (R08858)
- UDP-N-acetyl-alpha-D-glucosamine + 2-Deoxystreptamine <=> UDP + 2'-N-Acetylparomamine (R08894)
- 5-Phospho-alpha-D-ribose 1-diphosphate + Neamine <=> Diphosphate + 5''-Phosphoribostamycin (R08898)
- UDP-N-acetyl-alpha-D-glucosamine + Ribostamycin <=> UDP + 2'''-N-Acetyl-6'''-deamino-6'''-hydroxyneomycin C (R08900)
- ADP-glucose + D-Glucose <=> alpha,alpha-Trehalose + ADP (R08946)
- Aklavinone + dTDP-beta-L-rhodosamine <=> Aclacinomycin T + dTDP (R09331)
- Aclacinomycin T + dTDP-2-deoxy-beta-L-fucose <=> Aclacinomycin S + dTDP (R09332)
- Aclacinomycin S <=> Aclacinomycin N (R09333)
- epsilon-Rhodomycinone <=> epsilon-Rhodomycin T (R09336)
- 8-D-Olivosyl-landomycin <=> Landomycin D (R09348)
- Landomycin D <=> Landomycin E (R09349)
- 3A-Deolivosylpremithramycin B + dTDP-D-olivose <=> Premithramycin B + dTDP (R09352)
- Landomycin E <=> Landomycin J (R09360)
- Landomycin J <=> Landomycin B (R09361)
- Landomycin B <=> Landomycin A (R09362)
- beta-D-Galactosyl-(1->4)-L-rhamnose + Orthophosphate <=> L-Rhamnose + alpha-D-Galactose 1-phosphate (R09632)
- UDP-N-acetyl-alpha-D-glucosamine + 1D-myo-Inositol 3-phosphate <=> 1-O-(2-Acetamido-2-deoxy-alpha-D-glucopyranosyl)-1D-myo-inositol 3-phosphate + UDP (R09634)
- UDP-glucuronate + Cyanidin 3-O-glucoside <=> UDP + Cyanidin 3-O-(2-O-beta-D-glucuronosyl)-beta-D-glucoside (R09635)
- UDP-glucuronate + Soyasapogenol B <=> UDP + Soyasapogenol B 3-O-D-glucuronide (R09636)
- GDP-mannose + 2-O-(alpha-D-Glucopyranosyl)-3-phospho-D-glycerate <=> GDP + 2-O-[2-O-(alpha-D-Mannopyranosyl)-alpha-D-glucopyranosyl]-3-phospho-D-glycerate (R09667)
- ATP + Dephospho-CoA <=> 2'-(5-Triphosphoribosyl)-3'-dephospho-CoA + Adenine (R09675)
- UDP-glucuronate + D-Man-alpha-(1->3)-D-Glc-beta-(1->4)-D-Glc-alpha-1-diphospho-ditrans,octacis-undecaprenol <=> UDP + D-GlcA-beta-(1->2)-D-Man-alpha-(1->3)-D-Glc-beta-(1->4)-D-Glc-alpha-1-diphospho-ditrans,octacis-undecaprenol (R09732)
- GDP-mannose + D-Glc-beta-(1->4)-Glc-alpha-1-diphospho-ditrans,octacis-undecaprenol <=> GDP + D-Man-alpha-(1->3)-D-Glc-beta-(1->4)-D-Glc-alpha-1-diphospho-ditrans,octacis-undecaprenol (R09733)
- GDP-mannose + D-GlcA-beta-(1->2)-D-Man-alpha-(1->3)-D-Glc-beta-(1->4)-D-Glc-alpha-1-diphospho-ditrans,octacis-undecaprenol <=> GDP + D-Man-beta-(1->4)-GlcA-beta-(1->2)-D-Man-alpha-(1->3)-D-Glc-beta-(1->4)-D-Glc-alpha-1-diphospho-ditrans,octacis-undecaprenol (R09734)
- UDP-alpha-D-galactose + Soyasapogenol B 3-O-D-glucuronide <=> UDP + Soyasaponin III (R09753)
- UDP-L-rhamnose + Soyasaponin III <=> UDP + Soyasaponin I (R09754)
- beta-D-4-Deoxy-Delta4-GlcA-(1->4)-beta-D-Glc-(1->4)-alpha-L-Rha-(1->3)-D-Glc + H2O <=> 5-Dehydro-4-deoxy-D-glucuronate + beta-D-Glc-(1->4)-alpha-L-Rha-(1->3)-D-Glc (R09831)
- Nigerose + Orthophosphate <=> D-Glucose + beta-D-Glucose 1-phosphate (R09941)
- Chitobiose + Orthophosphate <=> N-Acetyl-D-glucosamine + N-Acetyl-alpha-D-glucosamine 1-phosphate (R09942)
- 4-O-beta-D-Mannopyranosyl-D-glucopyranose + Orthophosphate <=> D-Glucose + D-Mannose 1-phosphate (R09943)
- UDP-glucose + 2-Deoxystreptamine <=> UDP + 2'-Deamino-2'-hydroxyparomamine (R10096)
- 3-O-alpha-D-Glucopyranosyl-L-rhamnopyranose + Orthophosphate <=> L-Rhamnose + beta-D-Glucose 1-phosphate (R10098)
